Pcgf2: innate immunity interactions
Curated in InnateDB. Organism: Mus musculus.

Dnmt3b interacts with Pcgf2 (physical association). anti bait coimmunoprecipitation, PMID 17726103; affinity chromatography technology, PMID 17726103
Gata3 interacts with Pcgf2 (physical association; Gata3 dna). chromatin immunoprecipitation assay, T-helper 2 cell, spleen, PMID 21624129
Hoxa7 interacts with Pcgf2 (physical association; Hoxa7 dna). chromatin immunoprecipitation assay, T-helper 2 cell, spleen, PMID 21624129
Pcgf2 interacts with Ifng (physical association; Ifng dna). chromatin immunoprecipitation assay, T-helper 1 cell, spleen, PMID 21624129
Pcgf2 interacts with Il4 (physical association; Il4 dna). chromatin immunoprecipitation assay, T-helper 2 cell, spleen, PMID 21624129
Pcgf2 interacts with Slc11a1 (physical association). affinity chromatography technology, PMID 17726103; anti bait coimmunoprecipitation, epithelial cell, teratocarcinoma cell line, PMID 17726103
Pcgf2 interacts with Tbx21 (physical association; Tbx21 dna). chromatin immunoprecipitation assay, T-helper 2 cell, PMID 21624129
Phc2 interacts with Pcgf2 (physical association). two hybrid, PMID 12034499; two hybrid, PMID 12183370; affinity chromatography technology, PMID 16024804; anti bait coimmunoprecipitation, Embryo, PMID 16024804; affinity chromatography technology, PMID 12034499